EC 2.7.1.79: diphosphate-glycerol phosphotransferase (BRENDA)
Reaction: diphosphate + glycerol = phosphate + glycerol 1-phosphate
Class: Transferases > Transferring phosphorus-containing groups > Phosphotransferases with an alcohol group as acceptor
Synonyms: phosphotransferase, pyrophosphate-glycerol, PPi-glycerol phosphotransferase, pyrophosphate-glycerol phosphotransferase

Protein in Rattus norvegicus: enzyme concentration decreases from fed over fasted to diabetic animals [Stetten 1970]
Reaction and mechanism in Rattus norvegicus: diphosphate + glycerol = phosphate + glycerol 1-phosphate (may be identical with EC 3.1.3.9) [Stetten 1970]
Substrates and products in Rattus norvegicus: diphosphate + glycerol -> phosphate + glycerol 1-phosphate (may be identical with EC 3.1.3.9) [Stetten 1970]
Localisation in Rattus norvegicus: microsome [Stetten 1970]
Source tissue in Rattus norvegicus: kidney [Stetten 1970]; liver (enzyme concentration decreases from fed over fasted to diabetic animals) [Stetten 1970]

References:
[Stetten 1970] Stetten, M.R. Enzymatic synthesis of glycerol I-phosphate. Elevation in diabetic and fasted animals, compared with glucose-6-phosphatase and related enzyme activities (1970), Biochim. Biophys. Acta, 208, 394-403.